RPS6KA2 (ribosomal protein S6 kinase, 90kDa, polypeptide 2)
Signalling relations curated in SPIKE. Organism: Homo sapiens.

Upstream: MTOR activates (+) RPS6KA2 by phosphorylation [Pende 2004, PMID 15060135]
Downstream: RPS6KA2 inhibits (-) MDM2 by phosphorylation [Jackson 2006, PMID 16621805]
Downstream: RPS6KA2 inhibits (-) BAD by phosphorylation [Danial 2008, PMID 19641507]
Interacts with: PRKCA (IP) [PMID 16810323]; RPS6 [PMID 16810323]; PRKCE (IP) [PMID 16810323]; BRAF (IP) [PMID 16810323]; MAPK3 [PMID 12832467]; CSNK2B (Y2H) [PMID 15940255]; MAPK1 [PMID 12832467]